Valproic Acid
Cavia, Comparative Toxicogenomics Database, MeSH D014635

Interactions in context:
- Bicuculline inhibits the reaction [Valproic Acid inhibits the reaction [Capsaicin results in increased expression of FOS protein]] (PMID 8719796)
- Valproic Acid inhibits the reaction [Capsaicin results in increased expression of FOS protein] (PMID 8719796)
